MNXR181633: alcohol dehydrogenase [NAD(P)+]

Reaction: NADH + methylglyoxal = (R)-propane-1,2-diol + NAD(+)
Not balanced or not checked.
Compounds:
- NADH (MNXM10; chebi:57945), C21H27N7O14P2, charge -2, SMILES NC(=O)C1=CN([C@@H]2O[C@H](COP(=O)([O-])OP(=O)([O-])OC[C@H]3O[C@@H](N4C=NC5=C4N=CN=C5N)[C@H](O)[C@@H]3O)[C@@H](O)[C@H]2O)C=CC1
- methylglyoxal (MNXM310; chebi:17158), C3H4O2, charge 0, SMILES CC(=O)C=O
- (R)-propane-1,2-diol (MNXM1364596; chebi:28972), C3H8O2, charge 0, SMILES C[C@@H](O)CO
- NAD(+) (MNXM8; chebi:57540), C21H26N7O14P2, charge -1, SMILES NC(=O)C1=CC=C[N+]([C@@H]2O[C@H](COP(=O)([O-])OP(=O)([O-])OC[C@H]3O[C@@H](N4C=NC5=C4N=CN=C5N)[C@H](O)[C@@H]3O)[C@@H](O)[C@H]2O)=C1
EC numbers: 1.1.1.71 (alcohol dehydrogenase [NAD(P)(+)])

The same reaction in each source database:
- ModelSEED rxn36307 (alcohol dehydrogenase [NAD(P)+]; ALCOHOL-DEHYDROGENASE-NADP+-RXN.c.metaexp.CPD-8891_METHYL-GLYOXAL_NAD_NADH; alcohol dehydrogenase [NAD(P)]; alcohol:NAD(P)+ oxidoreductase; aldehyde reductase (NADPH/NADH); retinal reductase): NAD + (R)-1,2-Propanediol = NADH + 3 H+ + 2-Oxopropanal
